LINC01512 (Homo sapiens): relations recorded in Comparative Toxicogenomics Database

LINC01512 is affected by 2,3,7,8-tetrachlorodibenzodioxine [PMID 29704546]; 4,4'-sulfonyldiphenol [PMID 31601247]; CH-223191 [PMID 29704546]; benzo[a]pyrene [PMID 27901495, 30157460]; benzo[e]pyrene [PMID 30157460]; fipronil [PMID 28991164]; methapyrilene [PMID 30157460].